Schematic model of the transcriptional regulation of different TFs playing key roles in cellular dehydration in plants
Transcription Factors and Plants Response to Drought Stress: Current Understanding and Future Directions. Rohit Joshi, et al. Front Plant Sci. 2016;7:1029. PMC4943945, FIGURE 1

A schematic model of the transcriptional regulation of different TFs playing key roles in cellular dehydration in plants. PP2C-PYR/PYL/RCAR complex positively regulates AREB/ABF-SnRK2 pathway. SnRK2s further modulate other TFs downstream including AREB/ABFs, FBH3/AKS1, and SNS1 during stress as well as seed maturation. Phosphorylated AREB/ABF TFs, AREB1, AREB2, ABF3, and ABF1 bind to the promoter region of target genes and activate their expression in response to dehydration stress. GRF7 suppresses the expression of DREB2A, which is a key TF in ABA-independent gene expression. Broken lines indicate possible roles. PP2C-PYR/PYL/RCAR, pyrabactin resistance1/PYR1-like/regulatory components of ABA receptors; PP2C, protein phosphatase 2C; CE, coupling element; GTE, GRF7-targeting cis element; HSE, heat shock element; TFs, transcription factors.

Automatic matches of the figure's words to Homo sapiens gene names (unchecked): NEK6, FYB1, WWP2, KYAT1, HSD17B6, DZIP1, GNA11, CISH, TWIST1, ECSCR
